ASMT (Homo sapiens): relations recorded in Comparative Toxicogenomics Database
This database curates links between chemicals and genes. Its gene-to-gene pairs are inferred by rule, often only because both genes are linked to the same chemical, so the cited papers may not show a direct effect.

ASMT is affected by CGP 52608 [PMID 28238834]; aristolochic acid A [PMID 33212167]; cyclosporin A [PMID 27989131]; propanal [PMID 26079696]; urethane [PMID 28818685]; valproic acid [PMID 29154799].
ASMT is in a complex with RORA.